hsa-miR-3200
Organism: Homo sapiens
Identifier: MIMAT0015085

Regulation collected from pathway and interaction resources:
NFKB1 (Nuclear factor NF-kappa-B p105 subunit) represses transcription of hsa-miR-3200 [TransmiR; PMID 24418602]